MNXR161914: Phospholipid: diacylglycerol acyltransferase (16:0/20:5(5Z,8Z,11Z,14Z,17Z)/22:6(4Z,7Z,10Z,13Z,16Z,19Z))

Reaction: 1,2-Diacyl-sn-glycerol(16:0/20:5(5Z,8Z,11Z,14Z,17Z)) (MNXM1091517) + Phosphatidylethanolamine(18:2(9Z,12Z)/22:6(4Z,7Z,10Z,13Z,16Z,19Z)) (MNXM1093897) = 1-18:2(9Z,12Z)-2-lysophosphatidylethanolamine (MNXM1091656) + Triacylglycerol (16:0/20:5(5Z,8Z,11Z,14Z,17Z)/22:6(4Z,7Z,10Z,13Z,16Z,19Z)) (MNXM1094185)
Not balanced or not checked.
Compounds:
- 1,2-Diacyl-sn-glycerol(16:0/20:5(5Z,8Z,11Z,14Z,17Z)) (MNXM1091517; biggM:12dgr160205n3)
- Phosphatidylethanolamine(18:2(9Z,12Z)/22:6(4Z,7Z,10Z,13Z,16Z,19Z)) (MNXM1093897; biggM:pe182n6226n3)
- 1-18:2(9Z,12Z)-2-lysophosphatidylethanolamine (MNXM1091656; biggM:1agpe182)
- Triacylglycerol (16:0/20:5(5Z,8Z,11Z,14Z,17Z)/22:6(4Z,7Z,10Z,13Z,16Z,19Z)) (MNXM1094185; biggM:tag160205n3226n3)

The same reaction in each source database:
- BiGG PLDAGAT_PALM_EPA_DHA_PE_16_c (Phospholipid: diacylglycerol acyltransferase (16:0/20:5(5Z,8Z,11Z,14Z,17Z)/22:6(4Z,7Z,10Z,13Z,16Z,19Z))): 1-18:2(9Z,12Z)-2-lysophosphatidylethanolamine + Triacylglycerol (16:0/20:5(5Z,8Z,11Z,14Z,17Z)/22:6(4Z,7Z,10Z,13Z,16Z,19Z)) = 1,2-Diacyl-sn-glycerol(16:0/20:5(5Z,8Z,11Z,14Z,17Z)) + Phosphatidylethanolamine(18:2(9Z,12Z)/22:6(4Z,7Z,10Z,13Z,16Z,19Z))
